Hira (MGI:MGI:99430)
Organism: Mus musculus
Type: Gene Ontology causal activity model

Annotated activities:
- Hira acts causally upstream of or within muscle cell differentiation [PMID 22705305]
- Hira acts causally upstream of or within osteoblast differentiation [PMID 22705305]
- Hira acts causally upstream of or within gastrulation [PMID 11884616]
- Hira has protein binding; input Nfu1 [PMID 11342215]
Other statements:
- Hira (located in chromatin (part of sperm)) [PMID 15922569]